Reaction: H2O + N-Stearoyl-D-sphingosine <-> Sphingosine + Stearate (SABIO-RK)

Homo sapiens: ceramidase (EC 3.5.1.23), ACER2 (Q5QJU3). Source: Substrate specificity, membrane topology, and activity regulation of human alkaline ceramidase 2 (ACER2) (PMID 20089856).
  N-Stearoyl-D-sphingosine + H2O => Sphingosine + Stearate; activated by Ca2+; rate law Michaelis-Menten; recombinant; pH 9, 37 °C; concentration(Ca2+) 0.001 M, Vmax 4.352e-10 ± 5.783e-11 mol s^-1 g^-1, Km(N-Stearoyl-D-sphingosine) 9.481e-05 ± 1.006e-05 M, Vmax/Km(N-Stearoyl-D-sphingosine) 4.667e-06 ± 8.333e-07 l g^-1 s^-1, concentration(N-Stearoyl-D-sphingosine) 2.5e-05 to 0.0005 M